Proline Biosynthesis in Thermotoga maritima MSB8
Subsystem of OptFlux repository model iTZ479, a genome-scale metabolic model of Thermotoga maritima MSB8. It holds 7 reactions and 7 genes.

1. L-erythro-4-Hydroxyglutamate:2-oxoglutarate aminotransferase, EC 2.6.1.23
   2-Oxoglutarate + L-erythro-4-Hydroxyglutamate -> 4-Hydroxy-2-oxoglutarate + L-Glutamate  (cytoplasm)
   Genes: TM_1698 or TM_1255

2. glutamate 5-kinase, EC 2.7.2.11
   ATP + L-Glutamate -> ADP + L-Glutamate 5-phosphate  (cytoplasm)
   Genes: TM_0294

3. glutamate-5-semialdehyde dehydrogenase, EC 1.2.1.41
   L-Glutamate 5-phosphate + H+ + NADPH -> L-Glutamate 5-semialdehyde + NADP+ + Phosphate  (cytoplasm)
   Genes: TM_0293

4. L-glutamate 5-semialdehyde dehydratase, reversible
   L-Glutamate 5-semialdehyde <-> 1-Pyrroline-5-carboxylate + H+ + H2O  (cytoplasm)
   Genes: S_0001

5. pyrroline-5-carboxylase reductase (NADP) reversible
   1-Pyrroline-5-carboxylate + 2 H+ + NADPH <-> NADP+ + L-Proline  (cytoplasm)
   Genes: TM_0578

6. L-hydroxyproline reductase (NADP), EC 1.5.1.12, 1.5.1.2
   L-1-Pyrroline-3-hydroxy-5-carboxylate + 2 H+ + NADPH -> trans-4-Hydroxy-L-proline + NADP+  (cytoplasm)
   Genes: TM_0578

7. ornithine transaminase, EC 2.6.1.13
   2-Oxoglutarate + Ornithine -> L-Glutamate + L-Glutamate 5-semialdehyde  (cytoplasm)
   Genes: TM_1785

Genes: TM_1698, TM_1255, S_0001, TM_0293, TM_0294, TM_0578, TM_1785